Bile reflux and hypopharyngeal cancer
Bile reflux and hypopharyngeal cancer. Dimitra P. Vageli, et al. Oncol Rep. 2021 Nov;46(5):244. PMC8485019, F1

The mechanistic role of NF-κB in the mRNA oncogenic phenotype induced by bile reflux in hypopharyngeal carcinogenesis. Acidic bile induces constitutive activation of NF-κB via TNF-α, EGFR or TLR, which promotes the transcriptional activation of genes with inflammatory, anti-apoptotic or oncogenic function, such as IL6, IL1β, TNF-α, BCL2L1, EGFR, cREL, STAT3, ΔNp63 and WNT5A. Activation of NF-κB under acidic bile exposure also induces overexpression of AKT1, suggesting acidic bile may contribute to the PI3K/AKT1 downstream pathway, which is frequently activated in HNSCC. In addition, NF-κB is able to upregulate the expression of PTGS2 (COX-2), supporting its regulatory role in inflammatory and cancer-related downstream signaling pathways. Finally, acidic bile-induced NF-κB activation may prevent the upregulation of wild-type TP53 expression.

Possible Homo sapiens genes, matched automatically to the figure's text: EGFR, AKT1, TP53, BCL2L1, IL10, IL6, WNT5A, IL1B, STAT3
